# Therapeutic Category of Drugs in Japan (part 2 of 5)
KEGG BRITE hierarchy br08301

2 Agents affecting individual organs
      D10568 Pitavastatin calcium hydrate (JP19)
      D02690 Cholestyramine resin (USP); Colestyramine (JAN/INN)
      D00476 Probucol (JP19/USP/INN)
      D05255 Omega-3-acid ethyl esters (USP)
      D01966 Ezetimibe (JAN/USP/INN)
      D09638 Lomitapide mesylate (USAN); Lomitapide mesilate (JAN)
      D10557 Evolocumab (USAN/INN); Evolocumab (genetical recombination) (JAN)
      D10691 Bempedoic acid (JAN/USAN/INN)
      D12293 Inclisiran sodium (JAN)
      D11753 Evinacumab (USAN/INN); Evinacumab (genetical recombination) (JAN)
      D10385 Ezetimibe and atorvastatin
      D12438 Pitavastatin calcium and ezetimibe
      D01934 Colestilan chloride (USAN); Colestilan (INN); Colestimide (JP19)
      D01221 gamma Oryzanol (JAN)
      D01291 Nicomol (JP19/INN)
      D01892 Icosapent ethyl (USAN); Ethyl icosapentate (JP19)
      D04268 Elastase ES
      D11520 Ezetimibe and rosuvastatin
  219 Miscellaneous
    2190 Miscellaneous
      D00932 Calcium carbonate (USP); Precipitated calcium carbonate (JP19)
      D00062 Mannitol (USP); D-Mannitol (JP19)
      D11653 Tenapanor hydrochloride (JAN/USAN)
      D09763 Dapagliflozin propanediol (USAN); Dapagliflozin propylene glycolate hydrate (JP19)
      D10459 Empagliflozin (JAN/USAN/INN)
      D01530 Tocopherol nicotinate (JP19)
      D01337 Epoprostenol sodium (JAN/USAN)
      D01551 Beraprost sodium (JP19/USAN)
      D06213 Treprostinil (JAN/USAN/INN)
      D09994 Selexipag (JAN/USAN/INN)
      D02860 Limaprost alfadex (JP19)
      D00181 Argatroban (USP); Argatroban hydrate (JP19)
      D04616 Iron sucrose (USP)
      D01304 Amezinium metilsulfate (JAN)
      D11051 Vericiguat (JAN/USAN/INN)
      D00180 Alprostadil (JP19/USP/INN)
      D02705 Alprostadil alfadex (JP19)
      D02110 Indomethacin sodium (USP); Indometacin sodium hydrate (JAN)
      D06606 Ibuprofen lysine (USAN); Ibuprofen L-lysine (JAN)
      D08095 Ivabradine hydrochloride (JAN/USAN)
      D12265 Mavacamten (JAN/USAN/INN)
      D11973 Acoramidis hydrochloride (JAN/USAN)
      D00762 Metyrosine (USP); Metirosine (JAN/INN)
      D01227 Bosentan (USAN); Bosentan hydrate (JAN)
      D07077 Ambrisentan (JAN/INN)
      D10135 Macitentan (JAN/USAN)
      D09572 Riociguat (JAN/USAN/INN)
      D09670 Sotatercept (USAN/INN); Sotatercept (genetical recombination) (JAN)
      D12963 Macitentan and tadalafil
      D10633 Finerenone (JAN/USAN/INN)
      D00509 Phentolamine mesylate (USP); Phentolamine mesilate (JAN/INN)
      D01290 Nicergoline (JP19/USAN/INN)
      D01445 Ifenprodil tartrate (JP19)
      D03115 Fasudil hydrochloride hydrate (JAN)
      D07682 Clazosentan sodium (JAN/USAN)
      D10226 Sacubitril valsartan sodium hydrate (JAN)
      D08488 Amlodipine besilate and atorvastatin calcium
      D02229 Sildenafil citrate (JAN/USP)
      D02008 Tadalafil (JAN/USP/INN)
      D00058 gamma-Aminobutyric acid (JAN)
      D09673 Tafamidis (JAN/USAN/INN)
      D09674 Tafamidis meglumine (JAN/USAN)
      D11916 Vutrisiran sodium (JAN)
      D01385 Ibudilast (JP19/INN)
      D00074 Nitric oxide (JAN/USAN)
      D03263 Sodium polystyrene sulfonate (JP19/USP)
      D03270 Calcium polystyrene sulfonate (JP19)
      D01983 Sevelamer hydrochloride (JAN/USAN)
      D04667 Lanthanum carbonate (USAN); Lanthanum carbonate hydrate (JAN)
      D09993 Ferric citrate hydrate (JAN)
      D11037 Patiromer sorbitex calcium (JAN/USAN)
      D10727 Sodium zirconium cyclosilicate (USAN); Sodium zirconium cyclosilicate hydrate (JAN)
      D01684 Ozagrel sodium (JP19)
      D02633 Lomerizine hydrochloride (JAN)
      D04285 Concentrated glycerin and fructose
      D09586 Bixalomer (JAN/USAN/INN)
22 Respiratory organ agents
  221 Respiratory stimulants
    2211 Lobelines
    2212 Inhalation gas
    2213 Dimorpholamines
      D01607 Dimorpholamine (JP19)
      D02238 Levallorphan tartrate (JP19)
    2219 Others
      D01340 Naloxone hydrochloride (JP19/USP)
      D01872 Doxapram hydrochloride (USP); Doxapram hydrochloride hydrate (JP19)
      D00697 Flumazenil (JAN/USP/INN)
      D04289 Lung-surfactant
  222 Antitussives
    2221 Ephedrines and Ephedra herbs
      D01386 Ephedrine hydrochloride (JP19/USP)
      D02109 dl-Methylephedrine hydrochloride (JP19)
    2222 Noscapines
    2223 Dextromethorphans
      D00848 Dextromethorphan hydrobromide (USP); Dextromethorphan hydrobromide hydrate (JP19)
    2224 Carbetapentanes
      D01260 Pentoxyverine citrate (JP19)
    2225 Oxeladins
    2229 Others
      D08695 dl-Methylephedrine hydrochloride, dihydrocodeine phosphate, diprophylline, diphenhydramine salicylate, acetaminophen and bromovalerylurea
      D01506 Dimemorfan phosphate (JP19)
      D01389 Chlophedianol hydrochloride (USAN); Clofedanol hydrochloride (JP19)
      D01569 Cloperastine fendizoate (JP19)
      D01609 Cloperastine Hydrochloride (JP19)
      D04313 Dihydrocodeine phosphate, dl-methylephedrine hydrochloride and Chlorpheniramine maleate
  223 Expectorants
    2231 Phytochemical agents
      D04326 Senega syrup (JP19)
    2232 Ammonium salts
    2233 Cysteines
      D00221 Acetylcysteine (JP19/USP/INN)
      D00175 L-Carbocisteine (JP19)
      D01559 Ethyl L-cysteine hydrochloride (JP19)
      D01845 Fudosteine (JP19/INN)
    2234 Bromhexines
      D01778 Bromhexine hydrochloride (JP19/USAN)
    2239 Others
      D01479 Ambroxol hydrochloride (JAN)
  224 Antitussives and expectorants
    2241 Phytochemical agents
      D04331 Apricot kernel water (JP19)
      D04335 Cherry bark extract
    2242 Codeines
      D01481 Dihydrocodeine phosphate (JP19)
      D02101 Codeine phosphate (USP); Codeine phosphate hydrate (JP19)
    2249 Others
      D01106 Eprazinone hydrochloride (JAN)
      D01495 Tipepidine hibenzate (JP19)
      D04340 Dextromethorphan hydrobromide and potassium cresolsulfonate
      D04331 Apricot kernel water (JP19)
  225 Bronchodilators
    2251 Xanthines
      D00371 Theophylline (JP19)
    2252 Isoprenalines
      D01390 Isoproterenol hydrochloride (USP); dl-Isoprenaline hydrochloride (JAN)
      D01428 Fenoterol hydrobromide (JAN)
      D00688 Terbutaline sulfate (JP19/USP)
    2253 Clorprenalines
    2254 Salbutamols
      D00683 Albuterol sulfate (USP); Salbutamol sulfate (JP19)
    2259 Others
      D00540 Glycopyrrolate (USP); Glycopyrronium bromide (JAN/INN)
      D00526 Cromolyn sodium (USP); Sodium cromoglicate (JP19)
      D02212 Ipratropium bromide (USP); Ipratropium bromide hydrate (JP19)
      D05037 Trimetoquinol hydrochloride hydrate (JP19)
      D01362 Tulobuterol hydrochloride (JP19)
      D02151 Tulobuterol (JP19/INN)
      D00687 Salmeterol xinafoate (JAN/USP)
      D05277 Formoterol fumarate hydrate (JP19)
      D01360 Clenbuterol hydrochloride (JAN/USP)
      D05366 Procaterol hydrochloride hydrate (JP19)
      D09319 Indacaterol maleate (JAN/USAN)
      D10533 Umeclidinium bromide and vilanterol
      D10505 Glycopyrronium bromide and indacaterol maleate
      D10744 Tiotropium and olodaterol
      D11036 Glycopyrrolate and formoterol
      D01929 Tiotropium bromide hydrate (JAN)
      D08837 Aclidinium bromide (JAN/USAN/INN)
      D10181 Umeclidinium bromide (JAN/USAN)
      D04342 dl-Methylephedrine hydrochloride and diprophylline
  226 Gargles
    2260 Gargles
      D00863 Povidone-iodine (JP19/USP)
      D02706 Sodium gualenate hydrate (JAN)
      D04344 Azulene sulfonate sodium and sodium bicarbonate
  229 Miscellaneous
    2290 Miscellaneous
      D00246 Budesonide (JP19/USP/INN)
      D00689 Beclomethasone dipropionate (USP); Beclometasone dipropionate (JP19)
      D00690 Mometasone furoate (JAN/USP)
      D06315 Fluticasone furoate (JAN/USAN/INN)
      D01708 Fluticasone propionate (JAN/USP)
      D05803 Sargramostim (USP/INN); Sargramostim (genetical recombination) (JAN)
      D01703 Ciclesonide (JAN/USAN/INN)
      D08699 Salmeterol xinafoate and fluticasone propionate
      D09595 Budesonide and formoterol fumarate dihydrate
      D10501 Fluticasone furoate and vilanterol trifenatate
      D10506 Fluticasone propionate and formoterol fumarate hydrate
      D11862 Indacaterol and mometasone furoate
      D11035 Fluticasone furoate, umeclidinium bromide and vilanterol
      D11584 Budesonide, glycopyrronium bromide and formoterol fumarate
      D11861 Indacaterol acetate, glycopyrronium bromide and mometasone furoate
      D05251 Omalizumab (USAN/INN); Omalizumab (genetical recombination) (JAN); Omalizumab (genetical recombination) [Omalizumab biosimilar 1] (JAN)
      D04923 Mepolizumab (USAN/INN); Mepolizumab (genetical recombination) (JAN)
      D09874 Benralizumab (USAN/INN); Benralizumab (genetical recombination) (JAN)
      D11771 Tezepelumab (USAN/INN); Tezepelumab (genetical recombination) (JAN)
      D12169 Depemokimab (USAN); Depemokimab (genetical recombination) (JAN)
      D03261 Tyloxapol (JAN/USP/INN)
      D03896 Dornase alfa (USAN/INN); Dornase alfa (genetical recombination) (JAN)
      D11693 Gefapixant citrate (JAN/USAN)
23 Digestive organ agents
  231 Antidiarrheals, intestinal regulators
    2311 Guaiacols
    2312 Tannic acids
      D03339 Albumin tannate (JP19)
    2313 Acridines
    2314 Berberines
      D03293 Berberine sulfate hydrate (JAN)
    2315 Bismuth salts
      D01642 Bismuth subnitrate (JP19/USP)
      D01398 Bismuth subgallate (JP19/USP)
    2316 Probiotics
      D04345 Antibiotics-resistant lactic acid bacteriae
      D04346 Bifidobacterium
      D04347 Clostridium butyricum
      D04349 Lactomin (JAN)
      D08700 Bifidobacterium and lactomin
      D08701 Lactomin and amylolytic bacillus
      D08702 Lactomin, amylolytic bacillus and clostridium butyricum
    2317 Gambir
    2318 Dimethicones
      D01540 Dimeticone (JAN/INN); Dimethicone (NF)
    2319 others
      D03251 Charcoal, activated (USP); Medicinal carbon (JP19)
      D00729 Loperamide hydrochloride (JAN/USP)
      D04362 Berberine chloride and geranium herb extract
  232 Peptic ulcer agents
    2321 Methylmethionines
      D00177 Methylmethionine sulfonium chloride (JAN)
    2322 Glutamines
    2323 Azulenes
      D02706 Sodium gualenate hydrate (JAN)
      D03366 Egualen sodium hydrate (JAN)
    2324 Herbal medicines
    2325 H2 blockers
      D00295 Cimetidine (JP19/USP/INN)
      D00318 Famotidine (JP19/USP/INN)
      D00440 Nizatidine (JP19/USP/INN)
      D01467 Roxatidine acetate hydrochloride (JP19/USAN)
      D01131 Lafutidine (JP19/INN)
    2329 Others
      D00419 Misoprostol (JAN/USP/INN)
      D00455 Omeprazole (JP19/USP/INN)
      D05261 Omeprazole sodium injection (JAN)
      D00355 Lansoprazole (JP19/USP/INN)
      D00724 Rabeprazole sodium (JP19/USP)
      D01984 Esomeprazole magnesium (USP); Esomeprazole magnesium hydrate (JP19)
      D10466 Vonoprazan fumarate (JAN/USAN)
      D00446 Sucralfate (USP/INN); Sucralfate hydrate (JP19)
      D05276 Pirenzepine hydrochloride hydrate (JP19)
      D01306 Troxipide (JP19/INN)
      D03336 Sodium alginate (JAN/NF)
      D01121 Rebamipide (JP19/INN)
      D01827 Teprenone (JP19/INN)
      D01658 Irsogladine maleate (JP19)
      D01226 Sulpiride (JP19/USAN/INN)
      D01611 Polaprezinc (JP19/INN)
      D01991 Ecabet sodium hydrate (JP19)
      D02033 Aldioxa (JP19/USAN/INN)
      D02266 Cetraxate hydrochloride (JP19/USAN)
      D02452 Benexate hydrochloride betadex (JAN)
      D04363 Azulene sulfonate sodium and L-glutamine
      D04364 Dicyclomine hydrochloride, aluminium hydroxide, dried and magnesium oxide
      D08704 Magnesium aluminometasilicate, methylmethionine sulfonium chloride, magnesium carbonate and precipitated calcium carbonate
  233 Stomachics and digestives
    2331 Digestive enzymes
      D03329 Diastase (JP19)
      D03322 Pancreatin (JP19/USP)
      D03345 beta-Galactosidase (Aspergillus) (JP19)
      D05349 Pancrelipase (JAN/USP)
      D08832 Digestive enzyme preparation
    2332 Yeast agents
      D04380 Dried yeast (JP19)
    2333 Bitter agents
      D04383 Condurango fluidextract (JP19)
      D04389 Bitter tincture (JP19)
      D04391 Swertia and sodium bicarbonate (JP19)
      D06494 Nux vomica tincture (JP19)
      D06500 Orange peel tincture (JP19); Orange peel tincture, sweet (NF)
      D06501 Orange peel syrup (JP19)
      D06873 Nux vomica extract (JP19)
    2334 Aromatic stomachics
    2335 Acid agents
      D04390 Dilute hydrochloric acid (JP19); Hydrochloric acid lemonade (JP19)
    2336 Carnitine chlorides
    2337 Alkaloids
      D06873 Nux vomica extract (JP19)
    2339 Others
      D03346 beta-Galactosidase (Penicillium) (JP19)
      D04391 Swertia and sodium bicarbonate (JP19)
      D08708 Licase (alpha Amylase), aluminum hydroxide, dried, magnesium carbonate, sodium bicarbonate and precipitated calcium carbonate
      D08709 Picrasma wood and sodium bicarbonate
      D08832 Digestive enzyme preparation
      D08834 Stomachic and digestive
  234 Antacids
    2341 Amino acetates
    2342 Histidines
    2343 Aluminum-containing agents
      D02416 Aluminum hydroxide (USP); Aluminum hydroxide, dried (USP); Dried aluminum hydroxide gel (JP19)
      D03237 Natural aluminum silicate (JP19)
    2344 Inorganic salts
      D01446 Magnesium carbonate (JP19/USP)
      D01167 Magnesium oxide (JP19/USP)
      D00731 Magnesium hydroxide (JAN/USP); Magnesia, (Milk of) (USP)
      D00932 Calcium carbonate (USP); Precipitated calcium carbonate (JP19)
      D01203 Sodium bicarbonate (JP19/USP)
    2349 Others
      D04393 Aluminum hydroxide and magnesium hydroxide
  235 Purgatives, clysters
    2351 Dioctyl sodium sulfonates
    2352 Phenolphthaleins
    2353 Anthraquinones and crude drugs
    2354 Phytochemical agents
      D02171 Sennosides (USP)
      D04396 Cascara sagrada (USP)
      D04395 Senna (USP)
    2355 Inorganic salts
      D01167 Magnesium oxide (JP19/USP)
      D00731 Magnesium hydroxide (JAN/USP); Magnesia, (Milk of) (USP)
      D01108 Magnesium sulfate (USP); Magnesium sulfate hydrate (JP19)
      D04408 Carlsbad salt
    2356 Oils and fats
      D03418 Aromatic castor oil (JP19)
      D06462 Castor oil (JP19/USP)
    2357 Glycerins
      D00028 Glycerin (JP19/USP); Concentrated glycerin (JP19); Glycerol (INN)
    2359 Others
      D00245 Bisacodyl (JP19/USP/INN)
      D02171 Sennosides (USP)
      D01612 Sodium picosulfate hydrate (JP19)
      D00352 Lactulose (JP19/USP/INN)
      D10478 Naldemedine tosylate (JAN/USAN)
      D04790 Lubiprostone (JAN/USAN/INN)
      D10795 Elobixibat hydrate (JAN)
      D01544 Carboxymethylcellulose sodium (USP); Carmellose sodium (JP19)
      D04402 Sodium bicarbonate and anhydrous monobasic sodium phosphate
      D04406 Dioctyl sodium sulfosuccinate and casanthranol
      D08710 Sulfur, fennel, glycyrrhiza and senna leaf
      D08711 Coptis rhizome, senna leaf, rhubarb, magnesium oxide and magnesium sulfate hydrate
      D11174 Macrogol 4000, sodium chloride, sodium bicarbonate and potassium chloride
  236 Cholagogues
    2361 Termeric
    2362 Bile acids
      D00163 Chenodiol (USAN); Chenodeoxycholic acid (JP19/INN)
      D00734 Ursodiol (USP); Ursodeoxycholic acid (JP19/INN)
      D01693 Dehydrocholic acid (JP19/USP/INN); Purified dehydrocholic acid (JP19)
    2363 Crude drugs
    2364 Osalmids
    2369 Others
      D01365 Trepibutone (JP19/INN)
  237 Gastrointestinal agents and combinations
    2370 Gastrointestinal agents and combinations
  239 Miscellaneous
    2391 Antiemetics
      D00678 Ondansetron hydrochloride hydrate (JAN/USP)
      D00677 Granisetron hydrochloride (JAN/USP)
      D05343 Palonosetron hydrochloride (JAN/USP)
      D02968 Aprepitant (JAN/USP/INN)
      D06597 Fosaprepitant dimeglumine (USAN); Fosaprepitant meglumine (JAN)
      D00454 Olanzapine (JAN/USP/INN)
      D02016 Ramosetron hydrochloride (JAN)
      D11370 Fosnetupitant chloride hydrochloride (JAN/USAN)
    2392 Emetics
    2399 Others
      D01588 Domiphen bromide (JAN/USAN/INN)
      D02122 Tetracycline hydrochloride (JP19/USP)
      D00983 Triamcinolone acetonide (JP19/USP)
      D00292 Dexamethasone (JP19/USP/INN)
      D01500 Trimebutine maleate (JP19)
      D00726 Metoclopramide (JP19/INN)
      D02213 Metoclopramide hydrochloride (JAN)
      D01745 Domperidone (JP19/USAN/INN)
      D02729 Itopride hydrochloride (JAN)
      D01994 Mosapride citrate hydrate (JP19)
      D08838 Acotiamide hydrochloride (USAN); Acotiamide hydrochloride hydrate (JAN)
      D03306 Calcium polycarbophil (USP); Polycarbophil calcium (JAN)
      D09355 Linaclotide (JAN/USAN)
      D00246 Budesonide (JP19/USP/INN)
      D00377 Mesalamine (USP); Mesalazine (JP19/INN)
      D01062 Cetylpyridinium chloride (USP); Cetylpyridinium chloride hydrate (JAN)
      D01575 Dequalinium chloride (JAN/INN)
      D02598 Infliximab (USAN/INN); Infliximab (genetical recombination) (JAN); Infliximab (genetical recombination) [Infliximab biosimilar 1] (JAN); Infliximab (genetical recombination) [Infliximab biosimilar 2] (JAN); Infliximab (genetical recombination) [Infliximab biosimilar 3] (JAN)
      D11123 Mirikizumab (USAN/INN); Mirikizumab (genetical recombination) (JAN)
      D10967 Ozanimod hydrochloride (JAN/USAN)
      D10931 Etrasimod arginine (USAN); Etrasimod L-arginine (JAN)
      D08083 Vedolizumab (USAN); Vedolizumab (genetical recombination) (JAN)
      D00057 Citicoline (JP19/INN)
      D02200 Pilocarpine hydrochloride (JP19/USP)
      D00661 Cevimeline hydrochloride (USAN); Cevimeline hydrochloride hydrate (JAN)
      D02706 Sodium gualenate hydrate (JAN)
      D02016 Ramosetron hydrochloride (JAN)
      D04424 Potassium phosphate, dibasic, potassium chloride, calcium chloride hydrate, sodium chloride and magnesium chloride
      D04425 Diphenhydramine salicylate, hydrocortisone acetate, benzalkonium chloride and chlorhexidine hydrochloride
      D09799 Carotegrast methyl (JAN)
24 Hormones
  241 Pituitary hormone preparations
    2411 ACTHs
      D02105 Tetracosactide acetate (JAN)
    2412 Anterior pituitary hormones
      D02691 Somatropin (USP/INN); Somatropin (genetical recombination) (JAN); Human growth hormone (JAN)
      D11194 Somapacitan (USAN/INN); Somapacitan (genetical recombination) (JAN)
      D10990 Somatrogon (USAN/INN); Somatrogon (genetical recombination) (JAN)
    2413 Gonadotropic hormones
      D06457 Gonadotropin, chorionic (USP); Human chorionic gonadotrophin (JP19)
      D02692 Menotropins (USAN); Human menopausal gonadotrophin (JP19); Gonadoryl (JAN)
      D06459 Purified human menopausal gonadotrophin (JAN)
      D04429 Follitropin alfa (genetical recombination) (JAN)
      D04430 Follitropin beta (genetical recombination) (JAN)
      D03478 Choriogonadotropin alfa (USAN/INN); Choriogonadotropin alfa (genetical recombination) (JAN)
      D06400 Follitropin delta (USAN); Follitropin delta (genetical recombination) (JAN)
    2414 Posterior pituitary hormones
      D00101 Vasopressin (JP19/USP)
      D00089 Oxytocin (JP19/USP/INN)
    2419 Others
      D02235 Desmopressin acetate (USP); Desmopressin acetate hydrate (JAN)
  242 Salivary gland hormone preparations
    2420 Salivary gland hormone preparations
  243 Thyroid and parathyroid hormone preparations
    2431 Thyroid hormones
      D01010 Levothyroxine sodium (USP); Levothyroxine sodium hydrate (JP19)
      D01011 Liothyronine sodium (JP19/USP)
    2432 Antithyroid hormones
      D00562 Propylthiouracil (JP19/USP/INN)
      D00401 Methimazole (USP); Thiamazole (JP19/INN)
    2439 Others
      D03358 Teriparatide acetate (JAN)
      D06078 Teriparatide (USP/INN); Teriparatide (genetical recombination) (JAN); Teriparatide (genetical recombination) [Teriparatide biosimilar 1] (JAN)
      D11563 Abaloparatide acetate (JAN)
      D12395 Palopegteriparatide (JAN/USAN/INN)
  244 Anabolic steroid preparations
    2441 Chlor testosterone
    2442 Oxymetholones
    2443 Nortestosterones
    2449 Others
      D01375 Methenolone acetate (USAN); Metenolone acetate (JP19)
  245 Adrenal hormone preparations
    2451 Epinephrines
      D00095 Epinephrine (USP/INN); Adrenaline (JP19)
      D00076 Noradrenaline (JP19); Norepinephrine (INN)
    2452 Cortisones
      D00088 Hydrocortisone (JP19/USP/INN)
      D00977 Hydrocortisone sodium phosphate (JP19/USP)
      D00978 Hydrocortisone sodium succinate (JP19/USP)
      D00973 Cortisone acetate (JP19/USP)
    2453 Deoxycorticosterone (DOC)
    2454 Fluorinated adrenocorticotropic hormones
      D00385 Triamcinolone (JP19/USP/INN)
      D00983 Triamcinolone acetonide (JP19/USP)
      D00292 Dexamethasone (JP19/USP/INN)
      D00975 Dexamethasone sodium phosphate (JAN/USP)
      D01615 Dexamethasone palmitate (JAN)
      D00244 Betamethasone (JP19/USP/INN)
      D00972 Betamethasone sodium phosphate (JP19/USP)
      D04446 Betamethasone acetate and betamethasone sodium phosphate
    2455 Corticosteroids
    2456 Prednisolones
      D00472 Prednisolone (JP19/USP/INN)
      D00981 Prednisolone sodium phosphate (JP19/USP)
      D01239 Prednisolone sodium succinate (JP19/USP)
      D00407 Methylprednisolone (JP19/USP/INN)
      D00751 Methylprednisolone sodium succinate (JAN/USP)
      D00979 Methylprednisolone acetate (JAN/USP)
    2459 Others
      D00689 Beclomethasone dipropionate (USP); Beclometasone dipropionate (JP19)
      D00986 Fludrocortisone acetate (JP19/USP)
      D04447 Betamethasone and d-chlorpheniramine maleate
  246 Androgen preparations
    2461 Testosterones
      D00958 Testosterone enanthate (JP19/USP)
    2462 Methyltestosterones
    2463 Testicular hormones
    2469 Others
  247 Estrogen and progesterone preparations
    2471 Stilbenes
    2472 Estrones
    2473 Estradiols
      D00105 Estradiol (JAN/USP/INN)
      D01413 Estradiol valerate (JAN/USP/INN)
    2474 Ethinylestradiols
      D00554 Ethinyl estradiol (USP); Ethinylestradiol (JP19/INN)
    2475 Estriols
      D00185 Estriol (JP19/USP)
    2476 Hexestrols
    2477 Progesterones
      D00949 Hydroxyprogesterone caproate (JAN/USP/INN)
      D00066 Progesterone (JP19/USP/INN)
    2478 Synthetic progestins
      D00951 Medroxyprogesterone acetate (JP19/USP)
      D01217 Dydrogesterone (JP19/USP/INN)
      D01299 Chlormadinone acetate (JP19/USAN)
    2479 Others
      D00182 Norethindrone (USP); Norethisterone (JP19)
      D04070 Estrogens, conjugated (JAN/USP)
      D01159 Gestonorone caproate (JAN/USAN)
  248 Mixed hormone preparations
    2481 Androgens and estrogens
      D04454 Testosterone enanthate and estradiol valerate
    2482 Estrogens and progestins
      D04483 Ethinylestradiol and norethisterone
      D04463 Norgestrel and ethinylestradiol tablets (JP19)
      D04482 Ethinylestradiol and levonorgestrel
      D04484 Desogestrel and ethinylestradiol
      D09741 Drospirenone and ethinylestradiol
      D12047 Drospirenone and estetrol
      D09188 Estradiol and norethindrone
      D04465 Hydroxyprogesterone caproate and estradiol benzoate
      D09187 Estradiol and levonorgestrel
    2489 Mixed preparations
  249 Miscellaneous
    2491 Circulatory hormones
      D03330 Kallidinogenase (JP19/INN)
    2492 Pancreatic hormones
      D03230 Insulin human (USP/INN); Insulin human (genetical recombination) (JP19); Insulin human (biosynthesis) (JAN); Insulin human (synthesis) (JAN)
      D04477 Insulin lispro (USP/INN); Insulin lispro (genetical recombination) (JAN); Insulin lispro (genetical recombination) [Insulin lispro Biosimilar 1] (JAN)
      D04475 Insulin aspart (USP/INN); Insulin aspart (genetical recombination) (JP19); Insulin aspart (genetical recombination) [Insulin aspart biosimilar 1] (JAN)
      D04540 Insulin glulisine (USAN/INN); Insulin glulisine (genetical recombination) (JAN)
      D10570 Insulin degludec (genetical recombination) and insulin aspart (genetical recombination)
      D03250 Insulin glargine (USAN/INN); Insulin glargine (genetical recombination) (JP19); Insulin glargine (genetical recombination) [Insulin glargin biosimilar 1] (JAN); Insulin glargine (genetical recombination) [Insulin glargin biosimilar 2] (JAN)
      D04539 Insulin detemir (USAN/INN); Insulin detemir (genetical recombination) (JAN)
      D09727 Insulin degludec (USAN/INN); Insulin degludec (genetical recombination) (JAN)
      D12358 Insulin icodec (USAN/INN); Insulin icodec (genetical recombination) (JAN)
      D00116 Glucagon (USP/INN); Glucagon (genetical recombination) (JP19)
      D04547 Insulin, isophane (USP); Isophane insulin (aqueous suspension) (JAN)
      D08080 Insulin injection, biphasic isophane (BAN); Biphasic isophane insuline human (genetical recombination) injectable aqueous suspension (JP19)
    2499 Others
      D04121 Exenatide (JAN/USAN/INN)
      D06404 Liraglutide (USAN/INN); Liraglutide (genetical recombination) (JAN)
      D09889 Dulaglutide (USAN/INN); Dulaglutide (genetical recombination) (JAN)
      D10025 Semaglutide (USAN/INN); Semaglutide (genetical recombination) (JAN)
      D11360 Tirzepatide (JAN/USAN)
      D05014 Metreleptin (USAN/INN); Mettreleptin (genetical recombination) (JAN)
      D06053 Teduglutide (USAN/INN); Teduglutide (genetical recombination) (JAN)
      D01213 Tolvaptan (JP19/USAN/INN)
      D00321 Finasteride (JAN/USP/INN)
      D00081 Dinoprost (JP19/USAN/INN)
      D00079 Dinoprostone (JAN/USP/INN)
      D02073 Gemeprost (JAN/USAN/INN)
      D03799 Dienogest (JAN/USAN/INN)
      D01281 Cyclofenil (JAN/INN)
      D00962 Clomiphene citrate (USP); Clomifene citrate (JP19)
      D00289 Danazol (JP19/USP/INN)
      D12586 Mifepristone and misoprostol
      D03820 Dutasteride (JAN/USP/INN)
      D03297 Mecasermin (USAN/INN); Mecasermin (genetical recombination) (JAN)
      D05394 Pegvisomant (USAN/INN); Pegvisomant (genetical recombination) (JAN)
      D03267 Gonadorelin diacetate (JP19)
      D00990 Nafarelin acetate (USAN); Nafarelin acetate hydrate (JAN)
      D02250 Octreotide acetate (JAN)
      D04666 Lanreotide acetate (JAN/USAN)
      D10566 Pasireotide pamoate (JAN)
      D04302 Ganirelix acetate (JAN/USAN)
      D01685 Cetrorelix acetate (JAN/USAN)
      D11609 Linzagolix choline (JAN/USAN)
      D01180 Trilostane (JAN/USAN)
      D11062 Osilodrostat phosphate (JAN/USAN)
      D00420 Mitotane (JAN/USP/INN)
      D01831 Buserelin acetate (JAN/USAN)
      D00989 Leuprolide acetate (USP); Leuprorelin acetate (JP19)
      D00573 Goserelin acetate (JP19/USP)
      D09400 Degarelix acetate (JAN)
      D10888 Relugolix (JAN/USAN/INN)
      D00410 Metyrapone (JP19/USP/INN)
25 Urogenital and anal organ agents
  251 Urinary organ agents
    2511 Hexamines
      D00393 Methenamine (USP/INN); Hexamine (JAN)
    2519 Others
      D00096 Sorbitol solution (USP); D-Sorbitol (JP19); Sorbitol (NF)
  252 Genital organ agents
    2521 Antibiotics
      D00104 Chloramphenicol (JP19/USP/INN)
    2529 Others
      D00882 Miconazole nitrate (JP19/USP)
      D00409 Metronidazole (JP19/USP/INN)
      D00282 Clotrimazole (JP19/USP/INN)
      D01480 Isoconazole nitrate (JAN)
      D00885 Oxiconazole nitrate (JAN/USAN)
      D01426 Tinidazole (JP19/USP/INN)
      D00950 Levonorgestrel (JAN/USP/INN)
      D00185 Estriol (JP19/USP)
      D00964 Letrozole (JAN/USP/INN)
  253 Oxytocics
    2531 Ergots
      D00680 Methylergonovine maleate (USP); Methylergometrine maleate (JP19)
    2532 Sparteines
    2533 Cotarnines
    2534 Alkaloids
    2539 Others
  254 Contraceptives
    2541 Oxyquinolines
    2549 Others
      D04483 Ethinylestradiol and norethisterone
      D04482 Ethinylestradiol and levonorgestrel
      D04484 Desogestrel and ethinylestradiol
      D00950 Levonorgestrel (JAN/USP/INN)
      D03917 Drospirenone (JAN/USP/INN)
  255 Hemorrhoidal preparations
    2551 Lithospermum root
    2552 Ichthammols
    2553 Scopolia extract and tannic acid
    2554 Alkaloids
    2559 Others
      D01095 Tribenoside (JAN/USAN/INN)
      D00033 Phenol (JP19/USP); Liquefied phenol (JP19); Phenol for disinfection (JP19)
      D04684 Aluminum potassium sulfate hydrate and tannic acid
      D04688 Tribenoside and lidocaine
      D04692 Diflucortolone valerate and lidocaine
      D04699 Hydrocortisone, fradiomycin sulfate, dibucaine hydrochloride and esculoside
      D04702 Bromelain and tocopherol acetate
      D07742 Ethyl aminobenzoate, lidocaine and bismuth subgallate
      D08825 Hemolingual
      D08827 Hydrocortisone and killed escherichia coli suspension
  259 Miscellaneous
    2590 Miscellaneous
      D01333 Urapidil (JP19/INN)
      D01263 Ritodrine hydrochloride (JP19/USP)
      D00718 Flavoxate hydrochloride (JP19/USP)
      D00722 Oxybutynin chloride (USP); Oxybutynin hydrochloride (JP19)
      D01007 Propiverine hydrochloride (JP19)
      D01269 Solifenacin succinate (JAN/USAN/INN)
      D08923 Fesoterodine fumarate (JAN/USAN)
      D09535 Mirabegron (JAN/USAN/INN)
      D06273 Imidafenacin (JAN/INN)
      D10433 Vibegron (JAN/USAN/INN)
      D02229 Sildenafil citrate (JAN/USP)
      D02008 Tadalafil (JAN/USP/INN)
      D03260 Vardenafil hydrochloride hydrate (JAN)
      D01043 Dimethyl sulfoxide (JAN/USP/INN)
      D01024 Tamsulosin hydrochloride (JP19/USP)
      D01965 Silodosin (JP19/INN)
      D00783 Botulinum toxin type A (JAN)
      D01360 Clenbuterol hydrochloride (JAN/USP)
      D01674 Naftopidil (JP19/INN)
      D02019 Magnesium sulfate hydrate and glucose
      D04711 Cernitin pollen extract (JAN)
      D04712 Quercus salicina extract (Non-JPS)
      D08712 Chimaphila umbellata, populus tremula, pulsatilla pratensis mill, equisetum arvense and wheat germ oil
26 Epidermides
  261 Antimicrobial agents
    2611 Chlorates
      D01711 Sodium hypochlorite (JAN/USP)
    2612 Iodates
      D00863 Povidone-iodine (JP19/USP)
      D00108 Iodine (JP19/USP)
      D04470 Dilute iodine tincture (JP19)
      D04723 Iodine tincture (JP19)
      D01910 Iodoform (JP19/USP)
    2613 Borates
    2614 Peroxides
      D00008 Hydrogen peroxide (USP); Oxydol (JP19)
      D02053 Potassium permanganate (JP19/USP)
    2615 Alcohols
      D00137 Isopropyl alcohol (USP); Isopropanol (JP19)
      D00068 Alcohol (USP); Anhydrous ethanol (JP19)
      D04855 Ethanol for disinfection (JP19)
      D06542 Ethanol (JP19)
      D04732 Isopropanol and methylated alcohol
    2616 Medical soaps
      D00857 Benzalkonium chloride (JP19/NF/INN)
      D01140 Benzethonium chloride (JP19/USP/INN)
      D06417 Saponated cresol solution (JP19)
    2619 Others
      D00858 Chlorhexidine gluconate (JP19/USP)
      D00033 Phenol (JP19/USP); Liquefied phenol (JP19); Phenol for disinfection (JP19)
      D06534 Phenolated water (JP19); Phenolated water for disinfection (JP19)
      D10301 Chlorhexidine gluconate and alcohol
      D00857 Benzalkonium chloride (JP19/NF/INN)
      D00133 Resorcinol (USP); Resorcin (JAN)
      D03318 Wood creosote (JP19)
      D00017 Formaldehyde (USP); Formalin (JP19)
      D04732 Isopropanol and methylated alcohol
      D04734 Alkyldiaminoethylglycine hydrochloride (JAN)
      D04744 Sodium thiosulfate and ethanol
      D10451 Olanexidine gluconate (JAN)
  262 Skin protectants
    2621 Zinc oxides
      D04797 Zinc oxide starch powder (JP19)
    2622 Pig skins
    2629 Others
  263 Suppurative dermatosis agents
    2631 Nitrofurans
    2632 Chlorophylls for external use
    2633 Sulfa drugs for external use
      D00433 Sulfadiazine, silver (USP); Sulfadiazine silver (JP19)
    2634 Antibiotics for external use
      D01618 Neomycin sulfate (USP); Fradiomycin sulfate (JP19)
      D02122 Tetracycline hydrochloride (JP19/USP)
      D01066 Polymyxin B sulfate (USP/INN); Polymixin B sulfate (JP19)
      D00213 Fusidate sodium (USAN); Sodium fusidate (JP19)
      D00104 Chloramphenicol (JP19/USP/INN)
      D01063 Gentamicin sulfate (JP19/USP)
      D01073 Clindamycin phosphate (JP19/USP)
    2639 Others
      D09544 Ozenoxacin (JAN/USAN/INN)
      D04753 Chloramphenicol, fradiomycin sulfate and prednisolone
      D01147 Nadifloxacin (JAN/INN)
      D02144 Oxytetracycline hydrochloride and polymixin B sulfate
      D04755 Bacitracin and fradiomycin sulfate
  264 Analgesics, anti-itchings, astringents, anti-inflammatory agents
    2641 Methyl salicylic acids
      D01087 Methyl salicylate (JP19/NF)
    2642 Antihistamines for external use
      D00300 Diphenhydramine (JP19/INN)
    2643 Ammonium agents
      D04594 Ammonia water (JP19)
    2644 Lead compounds
      D01945 Lead acetate (JAN)
    2645 Peppermint rubber and camphor peppermint
      D00098 Camphor (USP); dl-Camphor (JP19)
      D06620 dl-Camphor and ethanol
    2646 Adrenocorticotropic hormones
      D00983 Triamcinolone acetonide (JP19/USP)
      D00292 Dexamethasone (JP19/USP/INN)
      D01632 Dexamethasone dipropionate (USAN); Dexamethasone propionate (JAN)
      D01948 Dexamethasone valerate (JAN)
      D01619 Hydrocortisone butyrate (JP19/USP)
      D01886 Hydrocortisone probutate (USAN); Hydrocortisone butyrate propionate (JAN)
      D00472 Prednisolone (JP19/USP/INN)
      D03301 Prednisolone valerate acetate (JAN)
      D01357 Betamethasone valerate (JP19/USP)
      D01637 Betamethasone dipropionate (JP19/USP)
      D02032 Betamethasone butyrate propionate (JAN)
      D01825 Fluocinolone acetonide (JP19/USP/INN)
      D00325 Fluocinonide (JP19/USP/INN)
      D01273 Clobetasone butyrate (JAN/USAN)
      D01820 Alclometasone dipropionate (JAN/USP)
      D01764 Diflucortolone valerate (JP19)
      D01327 Diflorasone diacetate (JP19/USP)
      D01387 Amcinonide (JAN/USP/INN)
      D00690 Mometasone furoate (JAN/USP)
      D01266 Difluprednate (JAN/USAN/INN)
      D01272 Clobetasol propionate (JP19/USP)
      D01434 Deprodone propionate (JAN)
    2647 Antibiotics and adrenocorticotropic hormone mixtures
      D04773 Betamethasone valerate and gentamicin sulfate (JP19)
      D04776 Oxytetracycline hydrochloride and hydrocortisone
      D04795 Fradiomycin sulfate and fluocinolone acetonide
      D04796 Fradiomycin sulfate and betamethasone valerate
    2649 Others
      D00141 Indomethacin (USP); Indometacin (JP19/INN)
      D01122 Ibuprofen piconol (JP19/USAN)
      D00156 Glycyrrhetinic acid (JAN); Enoxolone (INN)
      D00904 Diclofenac sodium (JP19/USP)
      D00010 Acetic acid, glacial (USP); Acetic acid (JP19/NF); Glacial acetic acid (JP19)
      D00127 Piroxicam (JP19/USP/INN)
      D00132 Ketoprofen (JP19/USP/INN)
      D00330 Flurbiprofen (JP19/USP/INN)
      D01709 Loxoprofen sodium hydrate (JP19)
      D01823 Ufenamate (JAN/INN)
      D01675 Felbinac (JP19/USAN/INN)
      D01594 Bendazac (JAN/USAN/INN)
      D01037 1,4-Dimethyl-7-isopropylazulene (JAN)
      D01724 Alum, potassium (USP); Aluminum potassium sulfate hydrate (JP19)
      D00069 Vitamin A oil (JP19)
      D01083 Calcium hydroxide (JP19/USP)
      D01170 Zinc oxide (JP19/USP)
      D01381 Crotamiton (JAN/USP/INN)
      D01398 Bismuth subgallate (JP19/USP)
      D04797 Zinc oxide starch powder (JP19)
      D04798 Zinc oxide oil (JP19)
      D04799 Heparinoid (JAN)
      D04800 Heparinoid, adrenal extract and salicylic acid
      D04801 Hydrocortisone and crotamiton
      D04802 Phenol and zinc oxide liniment (JP19)
      D04803 Calamine and zinc oxide
      D04804 Cantharides tincture (JAN)
      D04805 Tocopherol and vitamin A
      D04806 Hydrocortisone acetate, diphenhydramine hydrochloride and fradiomycin sulfate
      D06455 Capsicum tincture (JP19)
      D08716 dl-Camphor, l-menthol, glycyrrhetinic acid and methyl salicylate
      D08718 dl-Camphor, l-menthol and methyl salicylate
      D08723 dl-Camphor, capsicum extract and methyl salicylate
